# etorphine
Type: chemical
Organism: Homo sapiens
Identifier: CHEBI:4912

Targets:
etorphine (chemical) up-regulates the activity of OPRD1 by chemical activation. PMID 9686407
etorphine (chemical) up-regulates the activity of OPRK1 by chemical activation. PMID 9686407
etorphine (chemical) up-regulates the activity of OPRM1 by chemical activation. PMID 9686407